SLC39A5: pathway-derived functional interactions
Reactome functional interaction network. Organism: Homo sapiens.

- SLC39A5 is acted on by [expression control] EGR1, FOS, GATA2, SP1.